Organism: Homo sapiens
Source: kinase.com, family

Members (5):
1. ARAF, BRAF, KSR1, KSR2, RAF1

Category: RAF